Pathway figure: Biosynthetic pathway for Beta-carotene production in the engineered yeast strain of this study
Paper: Discovery of Several Novel Targets that Enhance β-Carotene Production in Saccharomyces cerevisiae. Jia Li, et al. Front Microbiol. 2017;8:1116. PMC5471310, F1
Possible Homo sapiens genes, matched automatically to the figure's text: RFX1, PEX2, HMGB1, HMGB1P5, ERG, MSX2, HAPLN1, SLC6A8

Caption: Biosynthetic pathway for β-carotene production in the engineered yeast strain of this study. Hmg1, 3-hydroxy-3-methylglutaryl coenzyme-A reductase; Erg12, mevalonate kinase; Erg20, farnesyl pyrophosphate synthase; Erg8, phosphomevalonate kinase; Bts1, geranylgeranyl pyrophosphate synthase; CrtYB, phytoene synthase and cyclase; CrtI, phytoene desaturase. The dotted lines indicate the pathway steps that were integrated into the yeast genome by this study.
